SNRPD2 (small nuclear ribonucleoprotein D2 polypeptide 16.5kDa)
Signalling relations curated in SPIKE. Organism: Homo sapiens.

- Member of: snRNP Sm core complex (complex)
- Interacts with: SNRPF (Y2H) [PMID 9417867]; KAT5 (IP) [PMID 16169070]; SF3A2 [PMID 17332742]; EEF1G (IP) [PMID 16169070]; DDX20 (IP) [PMID 16189514]; LSM2 (IP) [PMID 14667819, 16189514]; GRB2 (Y2H) [PMID 12577067, 17145710]; DMTN (IP) [PMID 16169070]; GEMIN6 (IP) [PMID 16189514]; LSM6 (IP) [PMID 16189514]; STRAP [PMID 15848170]; SNRPD1 (IP) [PMID 9417867, 16189514]; SNX6 (IP) [PMID 16713569]